Deleted entry
EC 3.2.1.9
Class: Hydrolases > Glycosylases > Glycosidases, i.e. enzymes that hydrolyse O- and S-glycosyl compounds

## Comment
* Deleted entry: amylopectin-1,6-glucosidase

## History
* EC 3.2.1.9 created 1961, deleted 1972
